4-biphenylamine
Oryctolagus cuniculus, Comparative Toxicogenomics Database, MeSH C006757

Interactions in context:
- NAT2 protein results in increased acetylation of 4-biphenylamine (PMID 28536864)
